# C1b-C2x:N1b+*-*+N2x:C1b-C1x; N1a-N2x:*-C2x:C1c-C1y
KEGG reaction class RC02651 (atom-type changes at the reaction centre, the different atoms and the matched atoms)
